A KEGG ortholog group

[Functional classification]
KEGG Orthology (KO) > Brite Hierarchies > Protein families: genetic information processing > Membrane trafficking
Membrane trafficking > Others > Rho GTPase associated proteins > Rho guanine nucleotide exchange factors (GEFs)

The ortholog described above: Rho guanine nucleotide exchange factor 37
KEGG ortholog K20710
Symbol: ARHGEF37

[Genes in model organisms]
Homo sapiens (human): ARHGEF37
Mus musculus (house mouse): Arhgef37
Rattus norvegicus (rat): Arhgef37
Danio rerio (zebrafish): arhgef37

[Cross-references]
GO: 0005089

[References]
Viplav A et al. ArhGEF37 assists dynamin 2 during clathrin-mediated endocytosis. J Cell Sci 132:jcs226530 (2019) PMID:30926623
